spongiadioxin C biosynthesis

Organisms with evidence: Pseudoalteromonas luteoviolacea 2ta16, Hormoscilla spongeliae SP12, Marinomonas mediterranea MMB-1, Methanocaldococcus jannaschii, Escherichia coli str. K-12 substr. MG1655, Synechocystis sp. PCC 6803, Mycobacterium tuberculosis variant bovis, Mycobacterium tuberculosis H37Rv, Pseudomonas sp. CBS3, Pseudomonas putida, Pseudomonas fluorescens
Source: MetaCyc
The source copy stores no step order; order and directions below are inferred from shared metabolites.

Steps:
1. 3-bromo-4,5-dihydroxybenzoate + bromide + oxygen + NADPH + 3 H+ => 3,5-dibromocatechol + CO2 + 2 H2O + NADP+ (RXN-19113)
   enzyme: 4-hydroxybenzoate brominase (decarboxylating) [Pseudoalteromonas luteoviolacea 2ta16], encoded by bmp5 (PL2TA16_01239)
   enzyme: 4-hydroxybenzoate brominase (decarboxylating) [Hormoscilla spongeliae SP12], encoded by bmp5 (A0A1S6M1M2)
   enzyme: 4-hydroxybenzoate brominase (decarboxylating) [Marinomonas mediterranea MMB-1], encoded by bmp5 (Marme_4093)
   follows step 6, 3
2. 2,4-dibromophenol + 3,5-dibromocatechol + oxygen + 2 reduced ferredoxin [iron-sulfur] cluster + 2 H+ => 2,4-dibromo-6-(2,4-dibromo-6-hydroxyphenoxy)phenol + 2 H2O + 2 oxidized ferredoxin [iron-sulfur] cluster (EC 1.14.19.M18; RXN-19119)
   enzyme: 2,4-dibromo-6-(2,4-dibromo-6-hydroxyphenoxy)phenol synthase [Hormoscilla spongeliae SP12], encoded by bmp7 (A0A1S6M1L9); cofactors: FAD
3. 2,4-dibromo-6-(2,4-dibromo-6-hydroxyphenoxy)phenol => spongiadioxin C + bromide + H+ (RXN-19111)
   no enzyme is linked to this step in the database
4. chorismate => 4-hydroxybenzoate + pyruvate (EC 4.1.3.40; CHORPYRLY-RXN)
   enzyme: chorismate lyase [Methanocaldococcus jannaschii], encoded by MJ0807
   enzyme: chorismate lyase, gene not recorded
   enzyme: chorismate lyase [Escherichia coli], encoded by ubiC (b4039); inhibited by 3-(carboxymethylaminomethyl)-4-hydroxybenzoate (competitive), 4-hydroxybenzaldehyde (competitive), vanillate (competitive), 4-hydroxybenzoate (competitive); located in cytosol
   enzyme: chorismate lyase [Marinomonas mediterranea MMB-1], encoded by bmp6 (F2K0Z1)
   enzyme: chorismate lyase [Hormoscilla spongeliae SP12], encoded by bmp6 (A0A1S6M1P0)
   enzyme: chorismate lyase [Synechocystis sp. PCC 6803], encoded by sll1797 (P73322)
   enzyme: chorismate lyase [Mycobacterium bovis], encoded by Mb2973c (BQ2027_MB2973C)
   enzyme: chorismate lyase [Pseudoalteromonas luteoviolacea 2ta16], encoded by bmp6 (V4HSG8)
   enzyme: chorismate lyase [Mycobacterium tuberculosis], encoded by Rv2949c
5. 4-hydroxybenzoate + oxygen + NADPH + H+ => protocatechuate + H2O + NADP+ (EC 1.14.13.2; 4-HYDROXYBENZOATE-3-MONOOXYGENASE-RXN)
   enzyme: 4-hydroxybenzoate hydroxylase [Pseudomonas sp. CBS3], encoded by pobA (A5JTM8)
   enzyme: p-hydroxybenzoate hydroxylase [Pseudomonas putida], encoded by pobA (Q9R9T1); cofactors: FAD; inhibited by 4-fluorobenzoate (noncompetitive), 4-aminobenzoate (noncompetitive), protocatechuate (noncompetitive), salicylate (noncompetitive), iodoacetate, p-hydroxymercuribenzoate, 3-hydroxybenzoate (noncompetitive), benzoate (noncompetitive)
   enzyme: 4-hydroxybenzoate 3-monooxygenase [Marinomonas mediterranea MMB-1], encoded by pobA (F2JUE7)
   enzyme: 4-hydroxybenzoate 3-monooxygenase [Hormoscilla spongeliae SP12], encoded by bmp12 (A0A1S6M1N0)
   enzyme: p-hydroxybenzoate hydroxylase [Pseudomonas fluorescens], encoded by pobA (P00438); cofactors: FAD; inhibited by 4-hydroxybenzaldehyde (competitive), 4-coumarate (competitive), chloride, iodide, 4-aminobenzoate (competitive)
6. protocatechuate + bromide + oxygen + NADPH + 2 H+ => 3-bromo-4,5-dihydroxybenzoate + 2 H2O + NADP+ (RXN-19112)
   enzyme: 4-hydroxybenzoate brominase (decarboxylating) [Pseudoalteromonas luteoviolacea 2ta16], encoded by bmp5 (PL2TA16_01239)
   enzyme: 4-hydroxybenzoate brominase (decarboxylating) [Hormoscilla spongeliae SP12], encoded by bmp5 (A0A1S6M1M2)
   enzyme: 4-hydroxybenzoate brominase (decarboxylating) [Marinomonas mediterranea MMB-1], encoded by bmp5 (Marme_4093)
   follows step 3
7. 2,4-dibromophenol + 3,5-dibromocatechol + oxygen + 2 reduced ferredoxin [iron-sulfur] cluster + 2 H+ => 6,6'-oxybis(2,4-dibromophenol) + 2 H2O + 2 oxidized ferredoxin [iron-sulfur] cluster (EC 1.14.19.M18; RXN-19120)
   enzyme: 6,6'-oxybis(2,4-dibromophenol) synthase [Hormoscilla spongeliae SP12], encoded by bmp7 (A0A1S6M1L9); cofactors: FAD
   follows step 1

Genes (10): bmp5, bmp7, MJ0807, ubiC, bmp6, sll1797, Mb2973c, Rv2949c, pobA, bmp12

Identifier: PWY-7935
Pathway class: Halogenated Aromatic Compound Biosynthesis
Expected taxonomic range: Bacteria
